MNXR156489: Lipopolysaccharide with a short O-antigenconsisting of 15 repeat unitsgroup O:28ac export

Reaction: Extracellular lipopolysaccharide group O:28ac with a short O antigen polysaccharide [side 1] = Extracellular lipopolysaccharide group O:28ac with a short O antigen polysaccharide [side 2]
Mass and charge balanced. Transport between compartments.
Compounds:
- Extracellular lipopolysaccharide group O:28ac with a short O antigen polysaccharide (MNXM1092103; biggM:LPS28ac_ST)

The same reaction in each source database:
- BiGG EX_LPS28ac_ST_e (Lipopolysaccharide with a short O-antigenconsisting of 15 repeat unitsgroup O:28ac export): Extracellular lipopolysaccharide group O:28ac with a short O antigen polysaccharide [model boundary] = Extracellular lipopolysaccharide group O:28ac with a short O antigen polysaccharide [extracellular]
- BiGG LPS28acTST (Lipopolysaccharide with a short O-antigen consisting of 15 repeat units group O:28ac lpt translocase via ATP binding cassette): Extracellular lipopolysaccharide group O:28ac with a short O antigen polysaccharide [extracellular] = Extracellular lipopolysaccharide group O:28ac with a short O antigen polysaccharide [periplasm]
